# ARFGAP2 protein (gene ARFGAP2, UniProt A6QR32, BMDBP02374)

Organism: Bos taurus
Type: enzyme
General function: Involved in ARF GTPase activator activity

## Associated metabolites
Zinc